EC 4.1.1.22: histidine decarboxylase (BRENDA) (part 1 of 5)
Reaction: L-histidine = histamine + CO2
Class: Lyases > Carbon-carbon lyases > Carboxy-lyases
Synonyms: Decarboxylase, histidine, L-Histidine decarboxylase, HisDCase, HDC, TOM92, DCHS, histamine-forming enzyme, pyruvoyl-dependent decarboxylase, pyruvoyl-dependent histidine decarboxylase, HdcA
BRENDA pathways: (S)-reticuline biosynthesis; catecholamine biosynthesis; histidine metabolism
KEGG pathways: Betalain biosynthesis; Biosynthesis of secondary metabolites; Histidine metabolism; Isoquinoline alkaloid biosynthesis; Tyrosine metabolism
MetaCyc pathways: (S)-reticuline biosynthesis I; L-dopa degradation II (bacterial); betaxanthin biosynthesis; betaxanthin biosynthesis (via dopamine); catecholamine biosynthesis; histamine biosynthesis

Protein in Homo sapiens: studied in [Mamune-Sato 1990, Yatsunami 1995, Tetlow 2004, Tetlow 2005, Krauth 2006, Nitta 2007, Brew 2007, Maintz 2008, Varkonyi 2008, Li 2008, Medina 2008, Andersson 2009, Wu 2011, Fennell 2014]; HDC (P19113) [Wu 2007, Okigami 2006, Komori 2012a, Nitta 2013, Komori 2012b, Gutowska-Owsiak 2014, Fernandes 2017, Inami 2014, Sanchez-Jimenez 2016, Tsolakis 2015]
Reaction and mechanism in Homo sapiens: L-histidine = histamine + CO2 (structure-activity relationship, active site structure, molecular modeling, the imidazole ring is located in a pocket composed of residues Tyr-81B, Asn-302B, Ser-304B, Lys-305B, Leu-102A, Phe-104A, and Ser-354A) [Wu 2007]; L-histidine = histamine + CO2 (catalytic mechanism, quantum mechanics-molecular mechanics study and molecular dynamics simulations using the enzyme's crystal structure, PDB ID 4E1O, overview. The reaction involves two sequential steps: the decarboxylation of L-histidine and the protonation of the generated intermediate from which results histamine. The rate-limiting step is the first one with an activation barrier of 17.9 kcal/mol. In contrast, the second step is very fast and exergonic. When the substrate L-histidine is available in the active site of HDC, it binds to the pyridoxal 5'-phosphate cofactor. In this process, the imine bond formed between pyridoxal 5'-phosphate and Lys305A is cleaved and a new external aldimine intermediate is created between the pyridoxal 5'-phosphate cofactor and the amino group of the substrate) [Fernandes 2017]
Natural substrates and products in Homo sapiens: induction by phorbol myristate acetate [Mamune-Sato 1990]; L-histidine -> histamine + CO2 [Wu 2007, Okigami 2006, Wu 2011, Gutowska-Owsiak 2014, Fernandes 2017, Inami 2014, Sanchez-Jimenez 2016, Tsolakis 2015]; L-histidine -> histamine + CO2 (HDC is the key enzyme involved in histamine production) [Krauth 2006]; L-histidine -> histamine + CO2 (histamine is a bioactive amine acting as a neurotransmitter as well as a chemical mediator) [Nitta 2007]; L-histidine -> histamine + CO2 (rate-limiting step in histamine biosynthesis, enzyme activity is increased in pre-eclampsia, a complex of disorder of pregnancy involving a systemic inflammatory response and endothelial activation within the maternal vascular system, overview) [Brew 2007]
Substrates and products in Homo sapiens: L-His -> Histamine + CO2 [Mamune-Sato 1990, Yatsunami 1995]; L-histidine -> histamine + CO2 (the binding site of HDC does not tolerate groups other than the imidazole side chain of histidine) [Wu 2007]; L-histidine -> histamine + CO2 [Krauth 2006, Brew 2007, Maintz 2008, Varkonyi 2008, Li 2008, Medina 2008, Andersson 2009, Komori 2012b]; L-histidine -> histamine + CO2 (substrate-specific) [Nitta 2007]; L-histidine -> histamine + CO2 (structure-function relationship, molecular modeling, overview) [Okigami 2006]; 3,4-Dihydroxyphenylalanine -> Dopamine + CO2 (no substrate for wild-type. Mutant S354G acquires the ability to decarboxylate 3,4-dihydroxyphenylalanine) [Komori 2012b]; enzyme immunoassay for detection of histamine production [Inami 2014]
Cofactors in Homo sapiens: pyridoxal 5'-phosphate (dependent on) [Wu 2007]; pyridoxal 5'-phosphate [Nitta 2007, Brew 2007, Maintz 2008, Varkonyi 2008, Li 2008, Medina 2008, Wu 2011, Fernandes 2017, Inami 2014, Sanchez-Jimenez 2016, Tsolakis 2015]; pyridoxal 5'-phosphate (dependent on, binding structure involving a Schiff base, overview) [Okigami 2006]; pyridoxal 5'-phosphate (cofactor is located in the large domain. The pyridine ring of pyridoxal 5'-phosphate is sandwiched between the methyl group of Ala275 and the imidazole ring of His194) [Komori 2012b]
Activators (+) in Homo sapiens: 12-O-tetradecanoylphorbol-13-acetate induces the enzyme [Wu 2007]
Inhibitors (-) in Homo sapiens: alpha-Fluoromethylhistidine [Mamune-Sato 1990, Wu 2011, Sanchez-Jimenez 2016]; design, synthesis, and test of potentially membrane-permeable pyridoxyl-substrate conjugates as inhibitors for human HDC and modeling of an active site for hHDC, which is compatible with the experimental data, structure-activity relationship, overview [Wu 2007]; pyridoxyl-histidine methyl ester conjugate (structure-based inhibitor, binding structure) [Wu 2007]; alpha-Fluoromethylhistidine (alpha-FMH, specific inhibitor of HDC) [Krauth 2006]; treatment of mast cells in systemic mastocytosis with pharmacologic inhibitors prednisone, IFNalpha, and 2CdA only slightly inhibit expression of HDC, overview [Krauth 2006]; 4-coumaric acid (slight inhibition) [Nitta 2007]; caffeic acid (slight inhibition) [Nitta 2007]; curcumin (slight inhibition) [Nitta 2007]; epicatechin [Nitta 2007]; epicatechin gallate (competitive versus L-histidine) [Nitta 2007]; epigallocatechin [Nitta 2007]; epigallocatechin gallate (time-dependent inhibition, only under aerobic conditions) [Nitta 2007]; gallic acid (slight inhibition) [Nitta 2007]; kaempferol (slight inhibition) [Nitta 2007]; methylgallate (slight inhibition) [Nitta 2007]; poor inhibition by procatechiuc acid, ferulic acid, chlorogenic acid, and ellagic acid, no inhibition by luteorin, apigenin and rutin [Nitta 2007]; myricetin [Nitta 2007]; phlorizin (slight inhibition) [Nitta 2007]; quercetin (slight inhibition) [Nitta 2007]; rosmarinic acid [Nitta 2007]; Sinapic acid (slight inhibition) [Nitta 2007]; (-)-epigallocatechin 3-gallate [Wu 2011]; L-His-L-Phe [Wu 2011]; 1-metylhistidine, L-phenylalanine, L-tryptophan, tert-butyloxycarbonyl-modified ornithine, and tert-butyloxycarbonyl-modified alpha,gamma-diaminobutyric acid do not inhibit human HDC in mast cells and cell extracts significantly [Wu 2011]; N-pyridoxyl-L-histidine methyl ester (60% inhibition at 0.2 mM) [Wu 2011]; Histidine methyl ester (mixed-type inhibition) [Nitta 2013]; rugosin A (compound isolated from Filipendula ulmaria, non-competitive) [Nitta 2013]; rugosin A methyl ester (compound isolated from Filipendula ulmaria, non-competitive) [Nitta 2013]; rugosin D (compound isolated from Filipendula ulmaria, non-competitive) [Nitta 2013]; tellimagrandin II (compound isolated from Filipendula ulmaria, non-competitive) [Nitta 2013]; 4(5)-aminooxymethylimidazole (O-IMHA, a substrate analogue) [Sanchez-Jimenez 2016]; epigallocatechin-3-gallate (EGCG, the inhibitory effect is mediated by blocking the entrance to the catalytic site, therefore, preventing substrate binding) [Sanchez-Jimenez 2016]
Inhibitors (-) in Homo sapiens: methyl L-histidinate (the compound is able to block the reaction at the Michaelis complex step in HDC) [Sanchez-Jimenez 2016]; successful strategies to inhibit the decarboxylase have included the synthesis of fluoro-derivatives, which act as competitive and/or suicide inhibitors, as it is the case of alpha-fluoromethylhistidine [Sanchez-Jimenez 2016]
Ki in Homo sapiens: 0.01 mM for epicatechin gallate (pH 6.8, 37°C, recombinant enzyme, versus L-histidine) [Nitta 2007]; 0.00035 mM for rugosin D (pH 6.8, 37°C) [Nitta 2013]; 0.00041 mM for rugosin A methyl ester (pH 6.8, 37°C) [Nitta 2013]; 0.00046 mM for Histidine methyl ester (pH 6.8, 37°C) [Nitta 2013]; 0.00094 mM for tellimagrandin II (pH 6.8, 37°C) [Nitta 2013]; 0.001 mM for rugosin A (pH 6.8, 37°C) [Nitta 2013]
IC50 in Homo sapiens: 0.0002 mM for 4(5)-aminooxymethylimidazole (pH and temperature not specified in the publication) [Sanchez-Jimenez 2016]
KM in Homo sapiens: 0.27 mM for L-His [Mamune-Sato 1990]; 0.09 mM for L-histidine (mutant C180/C418S, pH 6.8, 37°C) [Komori 2012b]; 0.1 mM for L-histidine (wild-type, pH 6.8, 37°C) [Komori 2012b]; 0.13 mM for 3,4-dihydroxyphenylalanine (mutant S354G, pH 6.8, 37°C) [Komori 2012b]; 1.45 mM for L-histidine (mutant S354G, pH 6.8, 37°C) [Komori 2012b]; 0.1 mM for L-histidine (pH and temperature not specified in the publication) [Fernandes 2017]
kcat in Homo sapiens: 1.29 s-1 for 3,4-dihydroxyphenylalanine (mutant S354G, pH 6.8, 37°C) [Komori 2012b]; 1.73 s-1 for L-histidine (wild-type, pH 6.8, 37°C) [Komori 2012b]; 1.87 s-1 for L-histidine (mutant C180/C418S, pH 6.8, 37°C) [Komori 2012b]; 2.01 s-1 for L-histidine (mutant S354G, pH 6.8, 37°C) [Komori 2012b]; 1.73 s-1 for L-histidine (pH and temperature not specified in the publication) [Fernandes 2017]
kcat/KM in Homo sapiens: 1.4 mM-1 s-1 for L-histidine (mutant S354G, pH 6.8, 37°C) [Komori 2012b]; 9.9 mM-1 s-1 for 3,4-dihydroxyphenylalanine (mutant S354G, pH 6.8, 37°C) [Komori 2012b]; 17.3 mM-1 s-1 for L-histidine (wild-type, pH 6.8, 37°C) [Komori 2012b]; 20.8 mM-1 s-1 for L-histidine (mutant C180/C418S, pH 6.8, 37°C) [Komori 2012b]; 17.3 mM-1 s-1 for L-histidine (pH and temperature not specified in the publication) [Fernandes 2017]
Specific activity in Homo sapiens: 0.0002 µmol/min/mg (purified recombinant enzyme from Saccharomyces cerevisiae) [Nitta 2007]
Function in Homo sapiens: malfunction (filaggrin expression in cultured keratinocytes increased following histamine depletion. Histidine decarboxylase expression is increased in the epidermis of patients with eczema) [Gutowska-Owsiak 2014]; physiological function (lipopolysaccharide, house dust mite (HDM) extract, and cytokines, which are implicated in allergic inflammation, promote the expression of the enzyme and upregulate histamine levels in keratinocytes. Actively produced histamine influences keratinocyte differentiation, suggesting functional relevance of the axis to atopic dermatitis. HDC expression in keratinocytes is increased in atopic dermatitis) [Gutowska-Owsiak 2014]; evolution (the enzyme belongs to the family of pyridoxal 5'-phosphate-dependent decarboxylases) [Fernandes 2017]; active site residues of the dimeric enzyme are Tyr334B, Asp273A, Lys305A, and Ser354B, which are involved in catalysis [Fernandes 2017]; malfunction (truncated forms of the enzyme are related to the Gilles de la Tourette syndrome, phenotype MIM number 137580. Single nucleotide polymorphisms are related to nicotine dependence and other additive behaviors. Gene-disease associations and common pathologies, detailed overview) [Sanchez-Jimenez 2016]; structural and functional analogies and differences between histidine decarboxylase and aromatic L-amino acid decarboxylase (EC 4.1.1.28) molecular networks, overview. Human histidine decarboxylase (HDC) and dopa decarboxylase (DDC) are highly homologous enzymes responsible for the synthesis of biogenic amines (BA) like histamine, and serotonin and dopamine, respectively [Sanchez-Jimenez 2016]; physiological function (the enzyme is responsible for the biosynthesis of histamine. It is involved in common physiological functions, such as neurotransmission, gastrointestinal track function, immunity, cell growth and cell differentiation. Tissue-specific and time-specific transcriptional HDC regulation must exist, as it behaves as an inducible gene expressed in a very reduced set of cell types. The complexity of HDC expression regulatory mechanisms is also increased by the fact that the enzyme needs to be activated by proteolytic processing and posttranscriptional regulatory mechanisms at the level the enzyme turnover level cannot be discarded. Memory seems to be an important physiological function involving histamine, dopamine, and serotonin) [Sanchez-Jimenez 2016]; physiological function (human oxyntic mucosa contains four major types of neuroendocrine cells (ECL, ghrelin, serotonin and somatostatin cells). ECL cells are the most abundant type, and they produce histamine. The histamine-synthesizing ability of ECL cells is based on cytosolic HDC. Histamine might be transported by VMAT-2 into the secretory vesicles) [Tsolakis 2015]
Expression in Homo sapiens: up-regulated (12-O-tetradecanoylphorbol-13-acetate induces HDC in mast cells) [Wu 2011]; up-regulated (ultraviolet B and surfactant exposure induce the expression of histamine-synthesizing enzyme histidine decarboxylase in keratinocytes. Lipopolysaccharide, house dust mite (HDM) extract, and cytokines, which are implicated in allergic inflammation, promote the expression of the enzyme and upregulate histamine levels in keratinocytes) [Gutowska-Owsiak 2014]; down-regulated (both flower buds of Lonicera japonica and chlorogenic acid have inhibitory activities against the expression of 53-kDa HDC and histamine production in human epidermal keratinocytes. Chlorogenic acid shows a weaker effect on histamine production than that of flower buds of Lonicera japonica suggesting that other chemical constituents besides chlorogenic acid might contribute to the inhibitory activities. Chlorogenic acid might have an effect on the histamine production in other cells as well such as mast cells in addition to keratinocytes in the epidermis) [Inami 2014]; down-regulated (HDC transcription is repressed by Kruppel-like factor 4 (KLF4) interacting at the level of Sp1 binding site, and by the nuclear factors Ying-yang 1 and SREBP-1a that interact with the GC box. The histone acetyl transferases KAT5 (also named as TIP60) and HDAC7 seem to be involved in this mechanisms of KLF4-mediated HDC repression acting as corepressors) [Sanchez-Jimenez 2016]; up-regulated (in histamine producing immune cells, HDC expression is modulated by a long list of different stimulus, including lipopolysaccharydes, polypeptides (for instance, neuropeptide P, cytokines), inflammation regulators (for instance, phorbolesters plus dexamethasone), or other compounds (for instance, the intracelular levels of polyamines). Helicobacter pylori infection promotes HDC expression through a signaling pathway involving the trans-elements Rap1 and beta-ra) [Sanchez-Jimenez 2016]
Localisation in Homo sapiens: particle-bound [Yatsunami 1995]; soluble [Yatsunami 1995]; intracellular [Tetlow 2004]; endoplasmic reticulum lumen (the C-terminus is probably required for sorting the enzyme to the endoplasmic reticulum (ER), after which it can be removed to render the active form of the enzyme located in ER lumen) [Sanchez-Jimenez 2016]; cytosol [Tsolakis 2015]
Source tissue in Homo sapiens: KU-812 cell [Mamune-Sato 1990]; chondrocyte (of osteoarthritic cartilage) [Tetlow 2004]; chondrocyte (of osteoarthritic cartilage. Histidine decarboxylase is localized within chondrocytes of the superficial layer of nearly all the osteoarthritis specimen examined, with little or no immunostaining in the intermediate or deep zones. Production of histamine and histidine decarboxylase in specimen of osteoarthritic cartilage respresents three grades of clinical severity) [Tetlow 2005]; HMC-1 cell [Wu 2007, Krauth 2006]; basophil (in basophilic leukemia) [Krauth 2006]; bone marrow (from patients with mastocytosis) [Krauth 2006]; marrow cell (immature, low expression level in basophilic leukemia) [Krauth 2006]; mast cell (neoplastic mast cells in patients with systemic mastocytosis, including MC leukemia and MC sarcoma, expression in mast cells of different maturation stage, immunohistochemic detection and quantitative expression analysis) [Krauth 2006]; placenta (differential activity of HDC in normal and pre-eclamptic placentae, overview) [Brew 2007]; placenta [Maintz 2008]; B-lymphocyte [Varkonyi 2008]; bone marrow [Varkonyi 2008]; endothelial cell [Li 2008]; esophageal squamous cell carcinoma cell [Li 2008]; esophagus [Li 2008]; hematopoietic stem cell (CD34+) [Li 2008]; breast cancer cell (HDC expression is significantly increased in carcinoma cells) [Medina 2008]; mammary gland [Medina 2008]; MDA-MB-231 cell [Medina 2008]; alveolar mucosa [Andersson 2009]; bronchial mucosa [Andersson 2009]; mucosal mast cell [Andersson 2009]; mast cell [Wu 2011]; testis [Fennell 2014]; epidermis [Gutowska-Owsiak 2014, Inami 2014]; HaCaT cell [Gutowska-Owsiak 2014]; keratinocyte (two-dimensional culture) [Gutowska-Owsiak 2014]; keratinocytes express abundant HDC protein, and the levels increase in atopic skin [Gutowska-Owsiak 2014]; skin (atopic) [Gutowska-Owsiak 2014]; keratinocyte (epidermal, three-dimensional keratinocyte culture) [Inami 2014]; brain (substancia nigra and hypothalamus) [Sanchez-Jimenez 2016]; colon (sigmoid and transverse) [Sanchez-Jimenez 2016]; hypothalamus [Sanchez-Jimenez 2016]; ileum (terminal) [Sanchez-Jimenez 2016]; kidney (cortex) [Sanchez-Jimenez 2016]; lung [Sanchez-Jimenez 2016]; human HDC expression is mainly detected in hypothalamus, lung and stomach in comparison with the rest of the tissues [Sanchez-Jimenez 2016]; stomach (HDC expression regulation in histamine producing gastric cells) [Sanchez-Jimenez 2016]; fundic mucosa [Tsolakis 2015]
Source tissue in Homo sapiens: gastric adenocarcinoma cell [Tsolakis 2015]; gastric mucosa (the tumours are classified based on clinico-pathological criteria) [Tsolakis 2015]; histidine decarboxylase (HDC) expression in healthy and neoplastic gastric neuroendocrine cells in relationship to the main histamine metabolite, immunoreactive localization study, overview [Tsolakis 2015]; neuroendocrine tumor cell (human oxyntic mucosa contains four major types of neuroendocrine cells: ECL, ghrelin, serotonin and somatostatin cells) [Tsolakis 2015]
Post-translational modification in Homo sapiens: proteolytic modification (enzyme undergoes processing with a major processed band of 59 kDa being observed in addition to a number of minor bands. Processing to the 59 kDa band is caspase-6 dependent) [Fennell 2014]; proteolytic modification (the processing to the active form of mammalian HDC relies on the proteinase activity of caspase 9 and the tandem aspartate residues Asp517-Asp518, Asp550-Asp551) [Sanchez-Jimenez 2016]
Variants in Homo sapiens: C179S/C417S (double mutation prevents nonspecific polymerization and improves the homogeneity of purified enzyme) [Komori 2012a]; D551A/D552A (mutation in conserved di-aspartate motif. Mutation does not lead to a loss in levels of any of the processed isoforms) [Fennell 2014]; DD513A/D514A (mutation in conserved di-aspartate motif. Mutation does not lead to a loss in levels of any of the processed isoforms) [Fennell 2014]; mutation of an EEAPD motif at amino acids 556-560 of the human hHDC protein leads to a decrease in the 59 kDa processed band [Fennell 2014]; C180S/C418S (mutation facilitates the purification and crystallization of enzyme. Mutant shows Km and kcat values similar to wild-type) [Komori 2012b]; K305G (complete loss of activity) [Komori 2012b]; S354G (mutation at the active site, enlarges the size of the substrate-binding pocket and results in a decreased affinity for histidine, but an acquired ability to bind and act on L-DOPA as a substrate. Mutant exhibits similar absorption spectra as wild-type with two absorption bands at 335 and 425 nm) [Komori 2012b]; Y334F (complete loss of activity) [Komori 2012b]; the mutation of a stop codon after W317 in gene hdc leads to a truncated enzyme and the Tourette syndrome [Sanchez-Jimenez 2016]
Subunits in Homo sapiens: x * 74000, enzyme from particulate fraction, SDS-PAGE in absence of 2-mercaptoethanol [Yatsunami 1995]; monomer (1 * 54000, enzyme from soluble fraction, SDS-PAGE in absence of 2-mercaptoethanol) [Yatsunami 1995]; structure molecular modeling [Wu 2007]; structure-function relationship, molecular modeling, overview [Okigami 2006]; dimer [Wu 2011]; dimer (structure analysis, overview) [Sanchez-Jimenez 2016]; the 150 amino acid long C-terminal region present in mammalian HDC but absent in homologous Gram-negative bacteria HDC and all mammalian DDCs. The C-terminus has not got a well-defined secondary structure and it must be removed to reach the active conformation of mammalian HDC. The C-terminus is probably required for sorting the enzyme to the endoplasmic reticulum (ER), after which it can be removed to render the active form of the enzyme located in ER lumen [Sanchez-Jimenez 2016]
Molecular weight in Homo sapiens: 54000 Da (1 * 54000, enzyme from soluble fraction, SDS-PAGE in absence of 2-mercaptoethanol) [Yatsunami 1995]; 74000 Da (x * 74000, enzyme from particulate fraction, SDS-PAGE in absence of 2-mercaptoethanol) [Yatsunami 1995]; 53000 Da (active enzyme form) [Inami 2014]; processing intermediates of about 63 kDa with potential residual activity are observed in some cell types [Sanchez-Jimenez 2016]; 53000-55000 Da (active enzyme form) [Sanchez-Jimenez 2016]
pH optimum in Homo sapiens: 6.8 (assay at) [Wu 2007, Nitta 2007]; 6.2 (assay at) [Brew 2007]
Temperature optimum in Homo sapiens: 37 °C (assay at) [Wu 2007, Nitta 2007, Brew 2007]
Stability in Homo sapiens: HDC is a short-lived enzyme with a half-life of 1-2 h [Wu 2011]
Crystal structure in Homo sapiens: core domain, to 1.8 A resolution. Three dimers per asymmetric unit. Molecular replacement carried out using the AroDC structure as a model [Komori 2012a]; in complex with the inhibitor histidine methyl ester, to 1.8 A resolution. Cofactor pyridoxal 5'-phosphate is located in the large domain. The pyridine ring of pyridoxal 5'-phosphate is sandwiched between the methyl group of Ala275 and the imidazole ring of His194. Residue Ser354 is a key residue for substrate specificity [Komori 2012b]
Cloning in Homo sapiens: 2 enzyme forms: 74000 Da and 74000 Da, expression in Escherichia coli [Yatsunami 1995]; quantitative expression analysis in mast cells of different maturation stage of patients with systemic mastocytosis, overview [Krauth 2006]; DNA and amino acid sequence analysis and comparison, intron-exon relationships, phylogenetic analysis, overview [Okigami 2006]; expression in Escherichia coli [Komori 2012a, Komori 2012b]; expression in COS7 cell [Fennell 2014]; quantitative PCR enzyme expression analysis [Gutowska-Owsiak 2014]; enzyme expression analysis [Inami 2014]; gene hdc, located on chromosome 15q21.2, different splicing products, sequence comparisons, regulatory cis elements in the human HDC promoter (TATA, GC, CACC, Sp1 and GATA boxes): two cis-elements are located between the positions -855 and -821 with respect to the transcription start point that regulates the transcription of the HDC in human basophilic cells. Other regulatory elements are located in position -500 and between positions -532 and -497. The HDC promoter also contains a CpG island involved in epigenetic regulation of its expression during the differentiation of histamine-producing cells [Sanchez-Jimenez 2016]
Application in Homo sapiens: drug development (HDC is a potential target to attenuate histamine production in certain pathological states using structure-based inhibitors, design, synthesis, and test of potentially membrane-permeable pyridoxyl-substrate conjugates as inhibitors for human HDC and modeling of an active site for hHDC, which is compatible with the experimental data, overview) [Wu 2007]; diagnostics (HDC can be used as an immunohistochemical marker for the detection of immature neoplastic mast cells in patients with mast cell-proliferative disorders) [Krauth 2006]; medicine (loss of HDC is a marker of malignant transformation and dedifferentiation of B-cells infiltrating the skin) [Varkonyi 2008]
Names used in Homo sapiens: HDC [Tetlow 2005, Wu 2007, Krauth 2006, Nitta 2007, Okigami 2006, Brew 2007, Maintz 2008, Varkonyi 2008, Li 2008, Medina 2008, Andersson 2009, Wu 2011, Gutowska-Owsiak 2014, Inami 2014, Sanchez-Jimenez 2016, Tsolakis 2015]; L-Histidine decarboxylase [Inami 2014]

References:
[Mamune-Sato 1990] Mamune-Sato, R.; Tanno, Y.; Maeyama, K.; Miura, Y.; Takishima, T.; Kishi, K.; Fukuda, T.; Watanabe, T. Histidine decarboxylase in human basophilic leukemia (KU-812-F) cells (1990), Biochem. Pharmacol., 40, 1125-1129.
[Yatsunami 1995] Yatsunami, K.; Tsuchikawa, M.; Kamada, M. Expression and characterization of human recombinant parental and mature L-histidine decarboxylase (1995), Methods Find. Exp. Clin. Pharmacol., 17, 10-15.
[Tetlow 2004] Tetlow, L.C.; Woolley, D.E. Immunolocalization of histamine and histidine decarboxylase in chondrocytes of arthritic cartilage (2004), Inflamm. Res., 53, S21-S22.
[Tetlow 2005] Tetlow, L.C.; Woolley, D.E. Histamine, histamine receptors (H(1) and H(2)), and histidine decarboxylase expression by chondrocytes of osteoarthritic cartilage: an immunohistochemical study (2005), Rheumatol. Int., 26, 173-178.
[Wu 2007] Wu, F.; Yu, J.; Gehring, H. Inhibitory and structural studies of novel coenzyme-substrate analogs of human histidine decarboxylase (2007), FASEB J., 22, 890-897.
[Krauth 2006] Krauth, M.T.; Agis, H.; Aichberger, K.J.; Simonitsch-Klupp, I.; Muellauer, L.; Mayerhofer, M.; Boehm, A.; Horny, H.P.; Valent, P. Immunohistochemical detection of histidine decarboxylase in neoplastic mast cells in patients with systemic mastocytosis (2006), Hum. Pathol., 37, 439-447.
[Nitta 2007] Nitta, Y.; Kikuzaki, H.; Ueno, H. Food components inhibiting recombinant human histidine decarboxylase activity (2007), J. Agric. Food Chem., 55, 299-304.
[Okigami 2006] Okigami, H.; Ueno, H. Bioinformatic study on histidine decarboxylase (2006), J. Biol. Macromol., 6, 11-27.
[Brew 2007] Brew, O.; Lakasing, L.; Sullivan, M. Differential activity of histidine decarboxylase in normal and pre-eclamptic placentae (2007), Placenta, 28, 585-587.
[Maintz 2008] Maintz, L.; Schwarzer, V.; Bieber, T.; van der Ven, K.; Novak, N. Effects of histamine and diamine oxidase activities on pregnancy: a critical review (2008), Hum. Reprod. Update, 14, 485-495.
[Varkonyi 2008] Varkonyi, J.; Karadi, I.; Szocs, K.; Sugar, I.; Sapi, Z.; Marschalko, M.; Pallinger, E.; Darvas, Z.; Falus, A. Loss of histidine decarboxylase as a marker of malignant transformation and dedifferentiation of B-cells infiltrating the skin. A case report of a therapy-resistant multiple myeloma complicated by skin infiltration (2008), Acta Oncol., 47, 458-461.
[Li 2008] Li, Z.; Liu, J.; Tang, F.; Liu, Y.; Waldum, H.L.; Cui, G. Expression of non-mast cell histidine decarboxylase in tumor-associated microvessels in human esophageal squamous cell carcinomas (2008), APMIS, 116, 1034-1042.
[Medina 2008] Medina, V.; Croci, M.; Crescenti, E.; Mohamad, N.; Sanchez-Jimenez, F.; Massari, N.; Nunez, M.; Cricco, G.; Martin, G.; Bergoc, R.; Rivera, E.S. The role of histamine in human mammary carcinogenesis: H3 and H4 receptors as potential therapeutic targets for breast cancer treatment (2008), Cancer Biol. Ther., 7, 28-35.
[Andersson 2009] Andersson, C.K.; Mori, M.; Bjermer, L.; Loefdahl, C.G.; Erjefaelt, J.S. Novel site-specific mast cell subpopulations in the human lung (2009), Thorax, 64, 297-305.
[Wu 2011] Wu, F.; Christen, P.; Gehring, H. A novel approach to inhibit intracellular vitamin B6-dependent enzymes: proof of principle with human and plasmodium ornithine decarboxylase and human histidine decarboxylase (2011), FASEB J., 25, 2109-2122.
[Komori 2012a] Komori, H.; Nitta, Y.; Ueno, H.; Higuchi, Y. Purification, crystallization and preliminary X-ray analysis of human histidine decarboxylase (2012), Acta Crystallogr. Sect. F, 68, 675-677.
[Fennell 2014] Fennell, L.M.; Fleming, J.V. Differential processing of mammalian L-histidine decarboxylase enzymes (2014), Biochem. Biophys. Res. Commun., 445, 304-309.
[Nitta 2013] Nitta, Y.; Kikuzaki, H.; Azuma, T.; Ye, Y.; Sakaue, M.; Higuchi, Y.; Komori, H.; Ueno, H. Inhibitory activity of Filipendula ulmaria constituents on recombinant human histidine decarboxylase (2013), Food Chem., 138, 1551-1556.
[Komori 2012b] Komori, H.; Nitta, Y.; Ueno, H.; Higuchi, Y. Structural study reveals that Ser-354 determines substrate specificity on human histidine decarboxylase (2012), J. Biol. Chem., 287, 29175-29183.
[Gutowska-Owsiak 2014] Gutowska-Owsiak, D.; Greenwald, L.; Watson, C.; Selvakumar, T.A.; Wang, X.; Ogg, G.S. The histamine-synthesizing enzyme histidine decarboxylase is upregulated by keratinocytes in atopic skin (2014), Br. J. Dermatol., 171, 771-778 .
[Fernandes 2017] Fernandes, H.S.; Ramos, M.J.; Cerqueira, N.M.F.S.A. The catalytic mechanism of the pyridoxal-5'-phosphate-dependent enzyme, histidine decarboxylase a computational study (2017), Chemistry, 23, 9162-9173 .
[Inami 2014] Inami, Y.; Matsui, Y.; Hoshino, T.; Murayama, C.; Norimoto, H. Inhibitory activity of the flower buds of Lonicera japonica Thunb. against histamine production and L-histidine decarboxylase in human keratinocytes (2014), Molecules, 19, 8212-8219 .
[Sanchez-Jimenez 2016] Sanchez-Jimenez, F.; Pino-Angeles, A.; Rodriguez-Lopez, R.; Morales, M.; Urdiales, J.L. Structural and functional analogies and differences between histidine decarboxylase and aromatic l-amino acid decarboxylase molecular networks biomedical implications (2016), Pharmacol. Res., 114, 90-102 .
[Tsolakis 2015] Tsolakis, A.V.; Grimelius, L.; Granerus, G.; Stridsberg, M.; Falkmer, S.E.; Janson, E.T. Histidine decarboxylase and urinary methylimidazoleacetic acid in gastric neuroendocrine cells and tumours (2015), World J. Gastroenterol., 21, 13240-13249 .